Transport systems of one family in the Transporter Classification Database (α-Type Channels).

Putative protein 3A of Tremovirus A of 65 aas and 1 central TMS. It forms a pore in the ER membrane (Liu et al. 2004).
  Example: Protein 3A of Tremovirus A
  Substrates: protein
  Protein: NP_705602 - NP_705602.1 putative 3A - Tremovirus A - 1 TMS

Polyprotein of 2134 aas from which protein 3A is derived.
  Example: Polyprotein 2134 of Avian encephalomyelitis virus
  Protein: Q9YLS4 - Genome polyprotein - Avian encephalomyelitis virus (strain Calnek vaccine) (AEV) - Host cytoplasmic vesicle membrane / Peripheral membrane protein / Cytoplasmic side

This is The Avian Encephalomyelitis Virus protein 3A (AEV-3A) Family (TC 1.A.122).